Pathway: UDP-N-acetyl-alpha-D-glucosamine biosynthesis
Organism: Burkholderia ambifaria (strain MC40-6)

Class: Nucleotide-sugar biosynthesis

Sub-pathway: N-acetyl-alpha-D-glucosamine 1-phosphate from alpha-D-glucosamine 6-phosphate (route II)
Step 2 of 2: Bifunctional protein GlmU, gene glmU (BamMC406_2891), UniProt B1YP62, EC 2.7.7.23, 2.3.1.157
  alpha-D-glucosamine 1-phosphate + acetyl-CoA = N-acetyl-alpha-D-glucosamine 1-phosphate + CoA + H(+) [RHEA:13725]
  N-acetyl-alpha-D-glucosamine 1-phosphate + UTP + H(+) = UDP-N-acetyl-alpha-D-glucosamine + diphosphate [RHEA:13509]
  Cofactors: Mg(2+)
  Location: Cytoplasm
  Evidence for the pathway: by sequence model

Sub-pathway: UDP-N-acetyl-alpha-D-glucosamine from N-acetyl-alpha-D-glucosamine 1-phosphate
Step 1 of 1: Bifunctional protein GlmU, gene glmU (BamMC406_2891), UniProt B1YP62, EC 2.7.7.23, 2.3.1.157
  alpha-D-glucosamine 1-phosphate + acetyl-CoA = N-acetyl-alpha-D-glucosamine 1-phosphate + CoA + H(+) [RHEA:13725]
  N-acetyl-alpha-D-glucosamine 1-phosphate + UTP + H(+) = UDP-N-acetyl-alpha-D-glucosamine + diphosphate [RHEA:13509]
  Cofactors: Mg(2+)
  Location: Cytoplasm
  Evidence for the pathway: by sequence model
